Regulon: ArgR regulon
Organism: Klebsiella pneumoniae subsp. pneumoniae MGH 78578
Source: RegPrecise 3
Regulator type: Transcription factor
Regulation mode: repressor
Size: 31 genes in 15 operons
Method: comparative genomics reconstruction; positions are relative to the first gene's start codon
Biological process: Arginine biosynthesis; Arginine degradation
Effector: Arginine
Regulator family: ArgR
Regulator locus tag: KPN_03645
Regulog: ArgR - Enterobacteriales

Regulated operons:
Operon argF
  Sites: AATGAATATTCATACATA at -48 (score 4.7); ATTGAATTTTAATTCAAT at -27 (score 5.6)
  argF (KPN_04659): ornithine carbamoyltransferase
Operon hisJ-hisQ-hisM-hisP
  Site: AATGCATAGTTAAGCGTT at -143 (score 3.9)
  hisJ (KPN_02699): histidine ABC transporter, substrate-binding protein
  hisQ (KPN_02698): histidine ABC transporter, permease protein
  hisM (KPN_02697): histidine ABC transporter, inner membrane permease
  hisP (KPN_02696): histidine ABC transporter, ATP-binding protein
Operon gltB-gltD
  Site: AATGAAATATATTTCAGC at -536 (score 3.8)
  gltB (KPN_03624): glutamate synthase, large subunit
  gltD (KPN_03625): glutamate synthase, small subunit
Operon argC-argB-argH
  Sites: TATCAATATTCATGCATT at -87 (score 4.2); TTTGAATAAAAATACAAT at -66 (score 5.3)
  argC (KPN_04247): N-acetyl-gamma-glutamyl-phosphate reductase
  argB (KPN_04248): acetylglutamate kinase
  argH (KPN_04249): hypothetical protein
Operon argE
  Sites: ATTGTATTTTTATTCAAA at -26 (score 5.3); AaTGcATgaATATTgAta at -4 (score 4.2)
  argE (KPN_04246): acetylornithine deacetylase
Operon argR
  Site: TTTGCATAAAAATTCATG at -64 (score 4.8)
  argR (KPN_03645): arginine repressor
Operon ECA3537-ECA3538-ECA3539
  Sites: TGTGTATTTTTATGCAAA at -72 (score 5); AATGCATAAAAAGGAAAT at -51 (score 4.1)
  ECA3537 (KPN_02099): amino acid-binding protein
  ECA3538 (KPN_02098): polar amino acid ABC transporter, inner membrane subunit
  ECA3539 (KPN_02097): amino acid ABC transporter, ATP-binding protein
Operon argA
  Sites: ACAGAATAAAAATACAAT at -50 (score 4.7); TACGAATAATCATGCATT at -29 (score 4.4)
  argA (KPN_03226): N-alpha-acetylglutamate synthase
Operon argD
  Site: ACTGATTTTTTATGCATA at -74 (score 4.7)
  argD (KPN_03745): acetylornithine/succinyldiaminopimelate aminotransferase
Operon artJ
  Site: ATTGCATATAAATTCATT at -87 (score 5.4)
  artJ (KPN_00893): arginine ABC transporter, substrate-binding protein
Operon artP-artI-artQ-artM
  Site: ATTGCATAACTATTCTGC at -67 (score 4)
  artP (KPN_00897): arginine ABC transporter, ATP-binding protein
  artI (KPN_00896): arginine ABC transporter, substrate-binding protein
  artQ (KPN_00895): arginine ABC transporter, permease protein
  artM (KPN_00894): arginine ABC transporter, permease protein
Operon carA-carB
  Site: TATGAATTAATATGCAAA at -22 (score 5.2)
  carA (KPN_00040): carbamoyl-phosphate synthase small subunit
  carB (KPN_00041): carbamoyl-phosphate synthase large subunit
Operon argG
  Site: AATGCATAAAAATGCAGT at -69 (score 5.1)
  argG (KPN_03580): argininosuccinate synthase
Operon ybgH
  Site: AGTGTATATTTATGCACT at -129 (score 5)
  ybgH (KPN_00720): amino acid/peptide transporter
Operon astC-astA-astD-astB-astE
  Site: ATTCACTAAATATGCATT at -182 (score 4.2)
  astC (KPN_01221): acetylornithine and succinylornithine aminotransferase
  astA (KPN_01222): arginine succinyltransferase
  astD (KPN_01223): succinylglutamic semialdehyde dehydrogenase
  astB (KPN_01224): succinylarginine dihydrolase
  astE (KPN_01225): succinylglutamate desuccinylase
